KCNC4 (Homo sapiens): relations recorded in PhosphoSitePlus

KCNC4 has its phosphorylation controlled by PRKCA [PMID 7993631, 9649584]; PRKCB [PMID 7993631, 9649584, 21712546]; PRKCG [PMID 7993631, 9649584, 21712546].